SEED subsystem: Coenzyme A Biosynthesis

Functional roles, each with the reactions it catalyses.

Aspartate 1-decarboxylase (EC 4.1.1.11)
  rxn00346: L-Aspartate + H+ => CO2 + beta-Alanine
Pantoate--beta-alanine ligase (EC 6.3.2.1)
  rxn01791: ATP + beta-Alanine + Pantoate <=> PPi + AMP + H+ + PAN
Pantothenate:Na+ symporter (TC 2.A.21.1.1)
  rxn10180: PAN [outside] + Na+ [outside] <=> PAN [inside] + Na+ [inside]
Pantothenate kinase (EC 2.7.1.33)
  rxn12510: ATP + PAN <=> ADP + H+ + 4-phosphopantothenate
Pantothenate kinase type II, eukaryotic (EC 2.7.1.33)
  rxn12510: ATP + PAN <=> ADP + H+ + 4-phosphopantothenate
Pantothenate kinase type III, CoaX-like (EC 2.7.1.33)
  rxn12510: ATP + PAN <=> ADP + H+ + 4-phosphopantothenate
Phosphopantothenoylcysteine synthetase (EC 6.3.2.5)
  rxn02341: H+ + (R)-4'-Phosphopantothenoyl-L-cysteine => CO2 + Phosphopantetheine
  rxn09177: CTP + L-Cysteine + 4-phosphopantothenate => PPi + CMP + H+ + (R)-4'-Phosphopantothenoyl-L-cysteine
  rxn12512: ATP + L-Cysteine + 4-phosphopantothenate => PPi + AMP + H+ + (R)-4'-Phosphopantothenoyl-L-cysteine
Phosphopantothenoylcysteine decarboxylase (EC 4.1.1.36)
  rxn02341: H+ + (R)-4'-Phosphopantothenoyl-L-cysteine => CO2 + Phosphopantetheine
Phosphopantetheine adenylyltransferase (EC 2.7.7.3)
  rxn02175: ATP + H+ + Phosphopantetheine <=> PPi + Dephospho-CoA
Phosphopantetheine adenylyltransferase, type II eukaryotic (EC 2.7.7.3)
  rxn02175: ATP + H+ + Phosphopantetheine <=> PPi + Dephospho-CoA
Dephospho-CoA kinase (EC 2.7.1.24)
  rxn00100: ATP + Dephospho-CoA <=> ADP + CoA + H+
Dephospho-CoA kinase archaeal, predicted (EC 2.7.1.24)
  rxn00100: ATP + Dephospho-CoA <=> ADP + CoA + H+
3-methyl-2-oxobutanoate hydroxymethyltransferase (EC 2.1.2.11)
  rxn00912: H2O + 3-Methyl-2-oxobutanoate + 5-10-Methylenetetrahydrofolate <=> Tetrahydrofolate + 2-Dehydropantoate
2-dehydropantoate 2-reductase (EC 1.1.1.169)
  rxn01790: NADP + Pantoate <=> NADPH + H+ + 2-Dehydropantoate
Ketol-acid reductoisomerase (EC 1.1.1.86)
  rxn01790: NADP + Pantoate <=> NADPH + H+ + 2-Dehydropantoate
  rxn02186: NADPH + H+ + ALCTT <=> NADP + 2,3-Dihydroxy-isovalerate
  rxn02187: ALCTT <=> 2-Oxo-3-hydroxyisovalerate
  rxn03068: NADP + 2,3-Dihydroxy-isovalerate <=> NADPH + H+ + 2-Oxo-3-hydroxyisovalerate
  rxn03435: NADP + 2,3-Dihydroxy-3-methylvalerate <=> NADPH + H+ + (R)-3-Hydroxy-3-methyl-2-oxopentanoate
  rxn03436: 2-Aceto-2-hydroxybutanoate <=> (R)-3-Hydroxy-3-methyl-2-oxopentanoate

Class: Cofactors, Vitamins, Prosthetic Groups, Pigments > Coenzyme A